# PTP4A1
Organism: Homo sapiens
Identifier: Q93096
Protein name: Protein tyrosine phosphatase type IVA 1

Regulation collected from pathway and interaction resources:
1. MYC (Myc proto-oncogene protein) activates PTP4A1 [SPIKE; PMID 17093053]
2. WEE1 (Wee1-like protein kinase) inhibits PTP4A1 [SIGNOR; PMID 33450002]
3. Signalling regulators without a cited paper, each activates PTP4A1: EGR1, SRC [Wang]
4. EGR1 (Early growth response protein 1) induces transcription of PTP4A1 [ENCODE-proximal, PAZAR, RegNetwork, TFactS, TRED, TRRUST, DoRothEA confidence A; PMID 9988683]
5. FOXP3 (Forkhead box protein P3) regulates transcription of PTP4A1 [HTRIdb; PMID 20554955]
6. hsa-miR-26b-5p targets the mRNA of PTP4A1 [miRecords; PMID 20831567]
7. hsa-miR-339 targets the mRNA of PTP4A1 [miRTarBase; PMID 23696794]
8. hsa-miR-944 targets the mRNA of PTP4A1 [miRTarBase; PMID 27377268]
9. Binding partners, no direction known: CNNM1 [HINT, HuRI, IntAct; PMID 27880917, 28330616, 33961781, 32296183]; PTP4A1 [HINT, HPRD; PMID 15571731, 16142898, 18058037]; PTP4A2 [HINT, IntAct, SPIKE; PMID 17353931, 28330616, 33961781, 36300783, 17145710]

Intercellular roles and location: intracellular, plasma membrane